RASGRP2: pathway-derived functional interactions
Reactome functional interaction network. Organism: Homo sapiens.

RASGRP2 acts on [activation, catalysis] RAP1A.
RASGRP2 acts on [catalysis] RAP1B.